Source: MetaCyc pathway diagram

Processes:
1. O2 + (S)-reticuline => hydrogen peroxide + H+ + (S)-scoulerine
   catalysed by: berberine bridge enzyme; berberine bridge enzyme [vacuole] (inhibited by (S)-scoulerine [vacuole], diethyldithiocarbamate [vacuole], jatrorrhizine [vacuole], (S)-norreticuline [vacuole], EDTA [vacuole], (S)-coreximine [vacuole], o-phenanthroline [vacuole], berberine [vacuole])
2. (S)-scoulerine + SAM => SAH + H+ + (S)-tetrahydrocolumbamine
   catalysed by: (S)-scoulerine 9-O-methyltransferase; (S)-scoulerine 9-O-methyltransferase (inhibited by Mn2+, Cu2+, Ca2+, p-chloromercuribenzoate, palmatine, berberine); (S)-scoulerine 9-O-methyltransferase (inhibited by Cu2+, SAH)
3. H+ + NADPH + (S)-tetrahydrocolumbamine + O2 => 2 H2O + NADP+ + (S)-canadine
   catalysed by: CYP719 (inhibited by columbamine, (S)-scoulerine); CYP719A21; benzylisoquinoline synthase
4. (S)-canadine + SAM => SAH + (S)-N-methylcanadine
   catalysed by: canadine N-methyltransferase / tetrahydroprotoberberine cis-N-methyltransferase
5. (S)-N-methylcanadine => secoberbine intermediate
6. secoberbine intermediate => 3-hydroxy secoberbine intermediate
   catalysed by: CYP82X2
7. 3-hydroxy secoberbine intermediate => papaveroxine intermediate
8. SAM + papaveroxine intermediate => SAH + papaveroxine + H+
   catalysed by: papaveroxine intermediate 4'-O-methyltransferase
9. papaveroxine => narcotinehemiacetal
   catalysed by: papaveroxine carboxylesterase
10. NAD+ + narcotinehemiacetal => NADH + noscapine + H+
   catalysed by: noscapine synthase

The pathway described above is: noscapine biosynthesis

Identifier: PWY-7138
